Organism: Homo sapiens

Complexes listed under this subunit:
1. [this subunit] x2 [PDB; PDB:6dn8, PDB:6dn7]

Subunit: SPSB4